Organism: Staphylococcus aureus

Sub-pathway: D-galactose 6-phosphate and beta-D-glucose from lactose 6-phosphate
Step 1 of 1: 6-phospho-beta-galactosidase, gene lacG, UniProt P11175, EC 3.2.1.85
  a 6-phospho-beta-D-galactoside + H2O = D-galactose 6-phosphate + an alcohol [RHEA:24568]
  Evidence for the pathway: by sequence model

Pathway: lactose degradation (carbohydrate metabolism) in Staphylococcus aureus.
